A mathematical model (Homo sapiens)

Compartments: cell (size 1) GO:0005623; extracellular space (size 34)

Species
- EGF [extracellular space]: initial 1; UniProt P01133 EGF; Reactome REACT_9610
- I [extracellular space]: initial 0; UniProt P01308 INS; Reactome REACT_5828
- RE [cell]: initial 0; UniProt P00533 EGFR; UniProt P01133 EGF
- Rd [cell]: initial 0; UniProt P01133 EGF; UniProt P00533 EGFR
- Rp [cell]: initial 0; UniProt P01133 EGF; UniProt P00533 EGFR
- GS [cell]: initial 200
- Rp_GS [cell]: initial 0; UniProt P00533 EGFR
- Shc [cell]: initial 270
- Rp_Shc [cell]: initial 0; UniProt P00533 EGFR
- Rp_pShc [cell]: initial 0
- pShc [cell]: initial 0
- Rp_pShc_GS [cell]: initial 0
- PI3K [cell]: initial 200
- Rp_PI3K [cell]: initial 0
- RasGAP [cell]: initial 50
- Rp_RasGAP [cell]: initial 0
- IRL [cell]: initial 0
- IRp [cell]: initial 0
- IRp_PI3K [cell]: initial 0
- IRp_RasGAP [cell]: initial 0
- IRS [cell]: initial 300
- IRp_IRS [cell]: initial 0
- IRp_IRSp [cell]: initial 0
- IRSp [cell]: initial 0
- iSrc [cell]: initial 518
- mIRS [cell]: initial 0
- mIRSp [cell]: initial 0
- mIRSp_GS [cell]: initial 0
- mIRSp_PI3K [cell]: initial 0
- SHP2 [cell]: initial 300
- mIRSp_SHP2 [cell]: initial 0
- GAB [cell]: initial 225
- mGAB [cell]: initial 0
- mGABp [cell]: initial 0
- mGABp_GS [cell]: initial 0
- mGABp_PI3K [cell]: initial 0
- mGABp_SHP2 [cell]: initial 0
- mGABp_pSHP2 [cell]: initial 0
- PIP3 [cell]: initial 0
- dRas [cell]: initial 150
- Raf [cell]: initial 100
- aRaf [cell]: initial 0
- Mek [cell]: initial 200
- Erk [cell]: initial 400
- pErk [cell]: initial 0
- PDK1 [cell]: initial 100
- Akt [cell]: initial 100
- pAkt [cell]: initial 0
- mTOR [cell]: initial 100
- Null [cell]: initial 0
- aaRaf [cell]: initial 0
- PKA [cell]: initial 100
- pShc_GS [cell]: initial 0
- ppMek [cell]: initial 0
- mGABp_pSHP2_GS [cell]: initial 0
- R [cell]: initial 100
- ppErk [cell]: initial 0
- IR [cell]: initial 150
- mPDK1 [cell]: initial 0
- tRas [cell]: initial 0
- tRas_PI3K [cell]: initial 0
- ppAkt [cell]: initial 0
- mGABp_RasGAP [cell]: initial 0
- amTOR [cell]: initial 0
- iGS [cell]: initial 0
- imGAB [cell]: initial 0
- imIRS [cell]: initial 0
- aSrc [cell]: initial 0
- Ri [cell]: initial 0
- IRi [cell]: initial 0
- iPX [cell]: initial 200
- aPX [cell]: initial 0
- aPX_GS [cell]: initial 0
- IRSp_PI3K [cell]: initial 0
- IRSp_GS [cell]: initial 0
- IRSp_SHP2 [cell]: initial 0
- GABp [cell]: initial 0
- GABp_PI3K [cell]: initial 0
- GABp_GS [cell]: initial 0
- GABp_RasGAP [cell]: initial 0
- GABp_SHP2 [cell]: initial 0
- GABp_pSHP2 [cell]: initial 0
- GABp_pSHP2_GS [cell]: initial 0
- imGABp [cell]: initial 0
- bRasGAP [cell]: initial 1e-05
- phosphorylated_Akt [cell]

Reactions
1. reaction_1: R [cell] + EGF [extracellular space] <=> RE [cell]
   rate = (k1 * R * EGF - k_1 * RE) * cell
2. reaction_2: 2 RE [cell] <=> Rd [cell]
   rate = (k2 * RE * RE - k_2 * Rd) * cell
3. reaction_3: Rd [cell] => Rp [cell]
   rate = k3 * Rd * cell
4. reaction_4: Rp [cell] + GS [cell] <=> Rp_GS [cell]
   rate = (k4 * Rp * GS - k_4 * Rp_GS) * cell
5. reaction_5: Rp [cell] + Shc [cell] <=> Rp_Shc [cell]
   rate = (k5 * Rp * Shc - k_5 * Rp_Shc) * cell
6. reaction_6: Rp_Shc [cell] => Rp_pShc [cell]
   rate = k6 * Rp_Shc * cell
7. reaction_7: Rp_pShc [cell] <=> Rp [cell] + pShc [cell]
   rate = (k_7 * Rp_pShc - k7 * Rp * pShc) * cell
8. reaction_8: pShc [cell] => Shc [cell]
   rate = V8 * pShc / (Km8 + pShc) * cell
9. reaction_9: GS [cell] + Rp_pShc [cell] <=> Rp_pShc_GS [cell]
   rate = (k9 * Rp_pShc * GS - k_9 * Rp_pShc_GS) * cell
10. reaction_10: Rp_pShc_GS [cell] <=> Rp [cell] + pShc_GS [cell]
   rate = (k_10 * Rp_pShc_GS - k10 * Rp * pShc_GS) * cell
11. reaction_11: pShc_GS [cell] <=> GS [cell] + pShc [cell]
   rate = (k_11 * pShc_GS - k11 * pShc * GS) * cell
12. reaction_12: Rp [cell] + PI3K [cell] <=> Rp_PI3K [cell]
   rate = (k12 * Rp * PI3K - k_12 * Rp_PI3K) * cell
13. reaction_13: Rp [cell] + RasGAP [cell] <=> Rp_RasGAP [cell]
   rate = (k13 * Rp * RasGAP - k_13 * Rp_RasGAP) * cell
14. reaction_17: Rp [cell] => Null [cell]
   rate = k17 * Rp * cell
15. reaction_18: Rp_GS [cell] => GS [cell]
   rate = k17 * Rp_GS * cell
16. reaction_19: Rp_Shc [cell] => Shc [cell]
   rate = k17 * Rp_Shc * cell
17. reaction_20: Rp_pShc [cell] => pShc [cell]
   rate = k17 * Rp_pShc * cell
18. reaction_21: Rp_pShc_GS [cell] => pShc_GS [cell]
   rate = k17 * Rp_pShc_GS * cell
19. reaction_22: Rp_PI3K [cell] => PI3K [cell]
   rate = k17 * Rp_PI3K * cell
20. reaction_23: Rp_RasGAP [cell] => RasGAP [cell]
   rate = k17 * Rp_RasGAP * cell
21. reaction_24: I [extracellular space] + IR [cell] <=> IRL [cell]
   rate = (k24 * IR * I - k_24 * IRL) * cell
22. reaction_25: IRL [cell] => IRp [cell]
   rate = k25 * IRL * cell
23. reaction_26: PI3K [cell] + IRp [cell] <=> IRp_PI3K [cell]
   rate = (k26 * IRp * PI3K - k_26 * IRp_PI3K) * cell
24. reaction_27: RasGAP [cell] + IRp [cell] <=> IRp_RasGAP [cell]
   rate = (k27 * IRp * RasGAP - k_27 * IRp_RasGAP) * cell
25. reaction_28: IRp [cell] + IRS [cell] <=> IRp_IRS [cell]
   rate = (k28 * IRp * IRS - k_28 * IRp_IRS) * cell
26. reaction_29: IRp_IRS [cell] => IRp_IRSp [cell]
   rate = k29 * IRp_IRS * cell
27. reaction_30: IRp_IRSp [cell] <=> IRp [cell] + IRSp [cell]
   rate = (k_30 * IRp_IRSp - k30 * IRp * IRSp) * cell
28. reaction_31: IRSp [cell] => IRS [cell]
   rate = V31 * IRSp / (Km31 + IRSp) * cell
29. reaction_34: IRp [cell] => Null [cell]
   rate = k17 * IRp * cell
30. reaction_35: IRp_PI3K [cell] => PI3K [cell]
   rate = k17 * IRp_PI3K * cell
31. reaction_36: IRp_RasGAP [cell] => RasGAP [cell]
   rate = k17 * IRp_RasGAP * cell
32. reaction_37: IRp_IRS [cell] => IRS [cell]
   rate = k17 * IRp_IRS * cell
33. reaction_38: IRp_IRSp [cell] => IRSp [cell]
   rate = k17 * IRp_IRSp * cell
34. reaction_40: iSrc [cell] => aSrc [cell]
   modifiers: Rp [cell] (raises the rate), IRp [cell] (raises the rate)
   rate = kcat40 * iSrc * (Rp + alpha40 * IRp) / (Km40 + iSrc) * cell
35. reaction_41: aSrc [cell] => iSrc [cell]
   rate = V41 * aSrc / (Km41 + aSrc) * cell
36. reaction_42: IRS [cell] + PIP3 [cell] <=> mIRS [cell]
   rate = (k42 * IRS * PIP3 - k_42 * mIRS) * cell
37. reaction_43: mIRS [cell] => mIRSp [cell]
   modifiers: Rp [cell] (raises the rate), IRp [cell] (raises the rate)
   rate = kcat43 * mIRS * (IRp + alpha43 * Rp) / (Km43 + mIRS) * cell
38. reaction_44: mIRSp [cell] => mIRS [cell]
   rate = V31 * mIRSp / (Km31 + mIRSp) * cell
39. reaction_45: GS [cell] + mIRSp [cell] <=> mIRSp_GS [cell]
   rate = (k45 * mIRSp * GS - k_45 * mIRSp_GS) * cell
40. reaction_46: PI3K [cell] + mIRSp [cell] <=> mIRSp_PI3K [cell]
   rate = (k46 * mIRSp * PI3K - k_46 * mIRSp_PI3K) * cell
41. reaction_47: mIRSp [cell] + SHP2 [cell] <=> mIRSp_SHP2 [cell]
   rate = (k47 * mIRSp * SHP2 - k_47 * mIRSp_SHP2) * cell
42. reaction_48: mIRSp_SHP2 [cell] => mIRS [cell] + SHP2 [cell]
   rate = k48 * mIRSp_SHP2 * cell
43. reaction_49: GAB [cell] + PIP3 [cell] <=> mGAB [cell]
   rate = (k49 * GAB * PIP3 - k_49 * mGAB) * cell
44. reaction_50: mGAB [cell] => mGABp [cell]
   modifiers: Rp [cell] (raises the rate), aSrc [cell] (raises the rate)
   rate = kcat50 * mGAB * (Rp + alpha50 * aSrc) / (Km50 + mGAB) * cell
45. reaction_51: mGABp [cell] => mGAB [cell]
   rate = V51 * mGABp / (Km51 + mGABp) * cell
46. reaction_52: GS [cell] + mGABp [cell] <=> mGABp_GS [cell]
   rate = (k52 * mGABp * GS - k_52 * mGABp_GS) * cell
47. reaction_53: PI3K [cell] + mGABp [cell] <=> mGABp_PI3K [cell]
   rate = (k53 * mGABp * PI3K - k_53 * mGABp_PI3K) * cell
48. reaction_54: RasGAP [cell] + mGABp [cell] <=> mGABp_RasGAP [cell]
   rate = (k54 * mGABp * RasGAP - k_54 * mGABp_RasGAP) * cell
49. reaction_55: SHP2 [cell] + mGABp [cell] <=> mGABp_SHP2 [cell]
   rate = (k55 * mGABp * SHP2 - k_55 * mGABp_SHP2) * cell
50. reaction_56: mGABp_SHP2 [cell] => SHP2 [cell] + mGAB [cell]
   rate = k56 * mGABp_SHP2 * cell
51. reaction_57: mGABp_SHP2 [cell] => mGABp_pSHP2 [cell]
   modifiers: Rp [cell] (raises the rate), aSrc [cell] (raises the rate)
   rate = kcat57 * mGABp_SHP2 * (Rp + aSrc) / (Km57 + mGABp_SHP2) * cell
52. reaction_58: mGABp_pSHP2 [cell] => mGABp_SHP2 [cell]
   rate = V58 * mGABp_pSHP2 / (Km58 + mGABp_pSHP2) * cell
53. reaction_59: GS [cell] + mGABp_pSHP2 [cell] <=> mGABp_pSHP2_GS [cell]
   rate = (k59 * mGABp_pSHP2 * GS - k_59 * mGABp_pSHP2_GS) * cell
54. reaction_60: (nothing) => PIP3 [cell]
   modifiers: Rp_PI3K [cell] (raises the rate), IRp_PI3K [cell] (raises the rate), mIRSp_PI3K [cell] (raises the rate), mGABp_PI3K [cell] (raises the rate), tRas_PI3K [cell] (raises the rate)
   rate = k60 * (Rp_PI3K + IRp_PI3K + mIRSp_PI3K + mGABp_PI3K + tRas_PI3K) * cell
55. reaction_61: PIP3 [cell] => Null [cell]
   rate = k61 * PIP3 * cell
56. reaction_62: dRas [cell] => tRas [cell]
   modifiers: Rp_GS [cell] (raises the rate), Rp_pShc_GS [cell] (raises the rate), mIRSp_GS [cell] (raises the rate), mGABp_GS [cell] (raises the rate), mGABp_pSHP2_GS [cell] (raises the rate)
   rate = kcat62 * dRas * (Rp_GS + Rp_pShc_GS + mIRSp_GS + mGABp_GS + mGABp_pSHP2_GS) / (Km62 + dRas) * cell
57. reaction_63: tRas [cell] => dRas [cell]
   modifiers: Rp_RasGAP [cell] (raises the rate), IRp_RasGAP [cell] (raises the rate), mGABp_RasGAP [cell] (raises the rate), bRasGAP [cell] (raises the rate)
   rate = kcat63 * tRas * (bRasGAP + mGABp_RasGAP + Rp_RasGAP + IRp_RasGAP) / (Km63 + tRas) * cell
58. reaction_64: PI3K [cell] + tRas [cell] => tRas_PI3K [cell]
   rate = (k64 * tRas * PI3K - k_64 * tRas_PI3K) * cell
59. reaction_65: Raf [cell] => aRaf [cell]
   modifier: tRas [cell] (raises the rate)
   rate = kcat65 * tRas * Raf / (Km65 + Raf) * cell
60. reaction_66: aRaf [cell] => aaRaf [cell]
   modifier: aSrc [cell] (raises the rate)
   rate = kcat66 * aSrc * aRaf / (Km66 + aRaf) * cell
61. reaction_67: aaRaf [cell] => Raf [cell]
   modifiers: pAkt [cell] (raises the rate), PKA [cell] (raises the rate), ppAkt [cell] (raises the rate)
   rate = (kcat67 * aaRaf * PKA / (Km67 + aaRaf) + alpha67 * aaRaf * (pAkt + beta67 * ppAkt)) * cell
62. reaction_68: Mek [cell] => ppMek [cell]
   modifier: aaRaf [cell] (raises the rate)
   rate = kcat68 * aaRaf * Mek / (Km68 + Mek) * cell
63. reaction_69: ppMek [cell] => Mek [cell]
   rate = V69 * ppMek / (Km69 + ppMek) * cell
64. reaction_70: Erk [cell] => pErk [cell]
   modifier: ppMek [cell] (raises the rate)
   rate = kcat70 * Erk * ppMek / (Km70 + Erk + pErk * Km70 / Km71) * cell
65. reaction_71: pErk [cell] => ppErk [cell]
   modifiers: Erk [cell] (lowers the rate), ppMek [cell] (raises the rate)
   rate = kcat71 * pErk * ppMek / (Km71 + pErk + Erk * Km71 / Km70) * cell
66. reaction_72: ppErk [cell] => pErk [cell]
   rate = V72 * ppErk / (Km72 + ppErk + pErk * Km72 / Km73) * cell
67. reaction_73: pErk [cell] => Erk [cell]
   modifier: ppErk [cell] (lowers the rate)
   rate = V73 * pErk / (Km73 + pErk + ppErk * Km73 / Km72) * cell
68. reaction_74: PIP3 [cell] + PDK1 [cell] <=> mPDK1 [cell]
   rate = (k74 * PDK1 * PIP3 - k_74 * mPDK1) * cell
69. reaction_75: Akt [cell] => pAkt [cell]
   modifier: mPDK1 [cell] (raises the rate)
   rate = kcat75 * mPDK1 * Akt / (Km75 + Akt) * cell
70. reaction_76: pAkt [cell] => Akt [cell]
   rate = V76 * pAkt / (Km76 + pAkt) * cell
71. reaction_77: mTOR [cell] <=> amTOR [cell]
   modifiers: pAkt [cell] (raises the rate), ppAkt [cell] (raises the rate)
   rate = (kcat77 * mTOR * (alpha77 * pAkt + ppAkt) / (Km77 + mTOR) - k_77 * amTOR) * cell
72. reaction_78: pAkt [cell] <=> ppAkt [cell]
   modifier: amTOR [cell] (raises the rate)
   rate = (kcat78 * amTOR * pAkt / (Km78 + pAkt) - k_78 * ppAkt) * cell
73. reaction_79: GS [cell] <=> iGS [cell]
   modifier: ppErk [cell] (raises the rate)
   rate = (kcat79 * ppErk * GS / (Km79 + GS) - k_79 * iGS) * cell
74. reaction_80: mGAB [cell] <=> imGAB [cell]
   modifier: ppErk [cell] (raises the rate)
   rate = (kcat80 * mGAB * ppErk / (Km80 + mGAB) - k_80 * imGAB) * cell
75. reaction_81: mIRS [cell] <=> imIRS [cell]
   modifier: amTOR [cell] (raises the rate)
   rate = (kcat81 * mIRS * amTOR / (Km81 + mIRS) - k_81 * imIRS) * cell
76. reaction_82: Rp [cell] => Ri [cell]
   rate = V_82 * Rp / (Km82 + Rp) * cell
77. reaction_83: Ri [cell] => Rd [cell]
   rate = k83 * Ri * cell
78. reaction_84: IRp [cell] => IRi [cell]
   rate = V_84 * IRp / (Km84 + IRp) * cell
79. reaction_85: IRi [cell] => IRL [cell]
   rate = k85 * IRi * cell
80. reaction_88: mIRSp [cell] <=> IRSp [cell] + PIP3 [cell]
   rate = (k_42 * mIRSp - k42 * PIP3 * IRSp) * cell
81. reaction_89: mIRSp_PI3K [cell] <=> PIP3 [cell] + IRSp_PI3K [cell]
   rate = (k_42 * mIRSp_PI3K - k42 * PIP3 * IRSp_PI3K) * cell
82. reaction_90: mIRSp_GS [cell] <=> PIP3 [cell] + IRSp_GS [cell]
   rate = (k_42 * mIRSp_GS - k42 * PIP3 * IRSp_GS) * cell
83. reaction_91: mIRSp_SHP2 [cell] <=> PIP3 [cell] + IRSp_SHP2 [cell]
   rate = (k_42 * mIRSp_SHP2 - k42 * PIP3 * IRSp_SHP2) * cell
84. reaction_92: mGABp [cell] <=> PIP3 [cell] + GABp [cell]
   rate = (k_42 * mGABp - k42 * PIP3 * GABp) * cell
85. reaction_93: mGABp_PI3K [cell] <=> PIP3 [cell] + GABp_PI3K [cell]
   rate = (k_42 * mGABp_PI3K - k42 * PIP3 * GABp_PI3K) * cell
86. reaction_94: mGABp_GS [cell] <=> PIP3 [cell] + GABp_GS [cell]
   rate = (k_42 * mGABp_GS - k42 * PIP3 * GABp_GS) * cell
87. reaction_95: mGABp_RasGAP [cell] <=> PIP3 [cell] + GABp_RasGAP [cell]
   rate = (k_42 * mGABp_RasGAP - k49 * PIP3 * GABp_RasGAP) * cell
88. reaction_96: mGABp_SHP2 [cell] <=> PIP3 [cell] + GABp_SHP2 [cell]
   rate = (k_42 * mGABp_SHP2 - k42 * PIP3 * GABp_SHP2) * cell
89. reaction_97: mGABp_pSHP2 [cell] <=> PIP3 [cell] + GABp_pSHP2 [cell]
   rate = (k_42 * mGABp_pSHP2 - k42 * PIP3 * GABp_pSHP2) * cell
90. reaction_98: mGABp_pSHP2_GS [cell] <=> PIP3 [cell] + GABp_pSHP2_GS [cell]
   rate = (k_42 * mGABp_pSHP2_GS - k42 * PIP3 * GABp_pSHP2_GS) * cell
91. reaction_99: IRSp_PI3K [cell] => PI3K [cell] + IRS [cell]
   rate = V31 * IRSp_PI3K / (Km31 + IRSp_PI3K) * cell
92. reaction_100: IRSp_GS [cell] => GS [cell] + IRS [cell]
   rate = V31 * IRSp_GS / (Km31 + IRSp_GS) * cell
93. reaction_101: IRSp_SHP2 [cell] => IRS [cell] + SHP2 [cell]
   rate = k48 * IRSp_SHP2 * cell
94. reaction_102: mGABp_pSHP2 [cell] => SHP2 [cell] + mGAB [cell]
   rate = k56 * mGABp_pSHP2 * cell
95. reaction_103: mGABp_pSHP2_GS [cell] => GS [cell] + SHP2 [cell] + mGAB [cell]
   rate = k56 * mGABp_pSHP2_GS * cell
96. reaction_104: GABp [cell] => GAB [cell]
   rate = V51 * GABp / (Km51 + GABp) * cell
97. reaction_105: GABp_PI3K [cell] => PI3K [cell] + GAB [cell]
   rate = V51 * GABp_PI3K / (Km51 + GABp_PI3K) * cell
98. reaction_106: GABp_GS [cell] => GS [cell] + GAB [cell]
   rate = V51 * GABp_GS / (Km51 + GABp_GS) * cell
99. reaction_107: GABp_RasGAP [cell] => RasGAP [cell] + GAB [cell]
   rate = V51 * GABp_RasGAP / (Km51 + GABp_RasGAP) * cell
100. reaction_108: GABp_SHP2 [cell] => SHP2 [cell] + GAB [cell]
   rate = k56 * GABp_SHP2 * cell
101. reaction_109: GABp_pSHP2 [cell] => SHP2 [cell] + GAB [cell]
   rate = k56 * GABp_pSHP2 * cell
102. reaction_110: GABp_pSHP2_GS [cell] => GS [cell] + SHP2 [cell] + GAB [cell]
   rate = k56 * GABp_pSHP2_GS * cell
103. reaction_111: mGABp_RasGAP [cell] => RasGAP [cell] + mGAB [cell]
   modifiers: mIRSp_SHP2 [cell] (raises the rate), mGABp_SHP2 [cell] (raises the rate), mGABp_pSHP2 [cell] (raises the rate), mGABp_pSHP2_GS [cell] (raises the rate)
   rate = k111 * (mGABp_SHP2 + mGABp_pSHP2 + mGABp_pSHP2_GS + mIRSp_SHP2) * mGABp_RasGAP * cell
104. reaction_112: Rp_RasGAP [cell] => Rp [cell] + RasGAP [cell]
   modifiers: mGABp_SHP2 [cell] (raises the rate), mGABp_pSHP2 [cell] (raises the rate), mGABp_pSHP2_GS [cell] (raises the rate)
   rate = k111 * (mGABp_SHP2 + mGABp_pSHP2 + mGABp_pSHP2_GS) * Rp_RasGAP * cell
105. reaction_113: IRp_RasGAP [cell] => RasGAP [cell] + IRp [cell]
   modifiers: mGABp_SHP2 [cell] (raises the rate), mGABp_pSHP2 [cell] (raises the rate), mGABp_pSHP2_GS [cell] (raises the rate)
   rate = k111 * (mGABp_SHP2 + mGABp_pSHP2 + mGABp_pSHP2_GS) * IRp_RasGAP * cell
106. reaction_114: Rp_RasGAP [cell] => Rp [cell] + RasGAP [cell]
   modifier: mIRSp_SHP2 [cell] (raises the rate)
   rate = k111 * mIRSp_SHP2 * Rp_RasGAP * cell
107. reaction_115: IRp_RasGAP [cell] => RasGAP [cell] + IRp [cell]
   modifier: mIRSp_SHP2 [cell] (raises the rate)
   rate = k111 * mIRSp_SHP2 * IRp_RasGAP * cell
108. reaction_117: mGABp [cell] <=> imGABp [cell]
   modifier: ppErk [cell] (raises the rate)
   rate = (2 * kcat80 * mGABp * ppErk / (Km80 + mGABp) - k_80 * imGABp) * cell
109. reaction_118: imGABp [cell] => imGAB [cell]
   rate = k118 * imGABp * cell

Rules and equations
- phosphorylated_Akt = pAkt + ppAkt
- EGF_tot = EGF + (RE + 2 * (Rd + Rp + Ri + Rp_GS + Rp_Shc + Rp_pShc + Rp_pShc_GS + Rp_PI3K + Rp_RasGAP)) * cell / extra
- k_1 = Kd1 * k1
- k_2 = Kd2 * k2
- k_4 = Kd4 * k4
- k_5 = Kd5 * k5
- k_7 = Kd7 * k7
- k_9 = Kd9 * k9
- k_10 = Kd10 * k10
- k_11 = k_9
- k11 = k9
- k_12 = Kd12 * k12
- k_13 = Kd13 * k13
- k_24 = Kd24 * k24
- k_26 = Kd26 * k26
- k_27 = Kd27 * k27
- k_28 = Kd28 * k28
- k_30 = Kd30 * k30
- k_42 = Kd42 * k42
- k_45 = k45 * Kd45
- k_46 = Kd46 * k46
- k_47 = Kd47 * k47
- k_49 = Kd49 * k49
- k_52 = k52 * Kd52
- k_53 = Kd53 * k53
- k_54 = Kd54 * k54
- k_55 = Kd55 * k55
- k_59 = Kd59 * k59
- k_74 = k74 * Kd74

Parameters
k1 = 0.068 per nM per s; Kd1 = 0.58824 nM; k2 = 0.033 per nM per s; Kd2 = 15 nM; k3 = 0.4 per second; k4 = 0.000666 per nM per s; Kd4 = 10 nM; Kd5 = 10 nM; k5 = 0.0133 per nM per s; k6 = 0.333 per second; k7 = 0.000666 per nM per s; Kd7 = 400 nM
V8 = 200 nM per sec; Km8 = 100 nM; Kd9 = 10 nM; k9 = 0.00666 per nM per s; Kd10 = 400 nM; k10 = 0.0004 per nM per s; k12 = 0.00933 per nM per s; Kd12 = 12.45 nM; k13 = 6.66e-06 per nM per s; Kd13 = 200 nM; k17 = 0.000185 per second; k24 = 0.011322 per nM per s
Kd24 = 0.029412 nM; k25 = 1.66 per second; k26 = 0.00933 per nM per s; Kd26 = 124.5 nM; k27 = 6.66e-08 per nM per s; Kd27 = 2e+06 nM; k28 = 0.1066 per nM per s; Kd28 = 3.75 nM; k29 = 0.66 per second; k30 = 0.0066 per nM per s; Kd30 = 10 nM; V31 = 333 nM per sec
Km31 = 143.3 nM; kcat40 = 6.6 per second; Km40 = 110 nM; alpha40 = 0.00025; V41 = 6.66 nM per sec; Km41 = 50 nM; k42 = 0.00666 per nM per s; Kd42 = 10 nM; kcat43 = 33.3 per second; Km43 = 150 nM; alpha43 = 0.05; Kd45 = 100000 nM
k45 = 0.000666 per nM per s; k46 = 0.00666 per nM per s; Kd46 = 1 nM; k47 = 0.000666 per nM per s; Kd47 = 1000 nM; k48 = 0.666 per second; k49 = 0.000666 per nM per s; Kd49 = 1 nM; kcat50 = 3333 per second; alpha50 = 0.0001; Km50 = 150 nM; V51 = 333 nM per sec
Km51 = 130 nM; k52 = 0.002 per nM per s; Kd52 = 1 nM; k53 = 0.0133 per nM per s; Kd53 = 2.5 nM; k54 = 1e-05 per nM per s; Kd54 = 66666 nM; k55 = 0.000666 per nM per s; Kd55 = 100 nM; k56 = 0.666 per second; kcat57 = 0.133 per second; Km57 = 150 nM
V58 = 2 nM per sec; Km58 = 130 nM; k59 = 0.01 per nM per s; Kd59 = 20 nM; k60 = 4.66 per second; k61 = 3.33 per second; kcat62 = 5.33 per second; Km62 = 50 nM; kcat63 = 20000 per second; Km63 = 50 nM; k64 = 0 per nM per s; k_64 = 2.5 per second
kcat65 = 0.1 per second; Km65 = 400 nM; kcat66 = 3.33 per second; Km66 = 10 nM; kcat67 = 0.666 per second; Km67 = 10000 nM; alpha67 = 1e-06 per nM per s; beta67 = 2; kcat68 = 0.133 per second; Km68 = 50 nM; V69 = 16.6 nM per sec; Km69 = 675.299 nM
kcat70 = 0.333 per second; Km70 = 500 nM; kcat71 = 0.666 per second; Km71 = 500 nM; V72 = 33.3 nM per sec; Km72 = 500 nM; V73 = 23.33 nM per sec; Km73 = 500 nM; k74 = 0.00666 per nM per s; Kd74 = 100 nM; kcat75 = 4.66 per second; Km75 = 500 nM
V76 = 16.66 nM per sec; Km76 = 1 nM; kcat77 = 0.666 per second; alpha77 = 0.5; Km77 = 100 nM; k_77 = 0.666 per second; kcat78 = 0.666 per second; Km78 = 100 nM; k_78 = 0.666 per second; kcat79 = 0.0466 per second; Km79 = 5000 nM; k_79 = 6.66e-05 per second
kcat80 = 0.04 per second; Km80 = 700 nM; k_80 = 6.66e-05 per second; kcat81 = 0.166 per second; Km81 = 300 nM; k_81 = 6.66e-05 per second; V_82 = 133 nM per sec; Km82 = 50 nM; k83 = 0.0166 per second; V_84 = 333 nM per sec; Km84 = 266 nM; k85 = 0.0166 per second
k111 = 0.0133 per nM per s; k118 = 0.001 per second

This is Borisov2009_EGF_Insulin_Crosstalk (BioModels BIOMD0000000223).

Organism: Homo sapiens
Publication: PMID 19357636
Annotated as: KEGG hsa04012, KEGG hsa04910, Reactome REACT_9417, Reactome REACT_498, GO:0045840

described in: Systems-level interactions between insulin-EGF networks amplify mitogenic signaling.
Borisov N, Aksamitiene E, Kiyatkin A, Legewie S, Berkhout J, Maiwald T, Kaimachnikov NP, Timmer J, Hoek JB, Kholodenko BN.;Mol Syst Biol. 2009;5:256. Epub 2009 Apr 7. PMID:19357636; doi:10.1038/msb.2009.19
Abstract:
Crosstalk mechanisms have not been studied as thoroughly as individual signaling pathways. We exploit experimental and computational approaches to reveal how a concordant interplay between the insulin and epidermal growth factor (EGF) signaling networks can potentiate mitogenic signaling. In HEK293 cells, insulin is a poor activator of the Ras/ERK (extracellular signal-regulated kinase) cascade, yet it enhances ERK activation by low EGF doses. We find that major crosstalk mechanisms that amplify ERK signaling are localized upstream of Ras and at the Ras/Raf level. Computational modeling unveils how critical network nodes, the adaptor proteins GAB1 and insulin receptor substrate (IRS), Src kinase, and phosphatase SHP2, convert insulin-induced increase in the phosphatidylinositol-3,4,5-triphosphate (PIP(3)) concentration into enhanced Ras/ERK activity. The model predicts and experiments confirm that insulin-induced amplification of mitogenic signaling is abolished by disrupting PIP(3)-mediated positive feedback via GAB1 and IRS. We demonstrate that GAB1 behaves as a non-linear amplifier of mitogenic responses and insulin endows EGF signaling with robustness to GAB1 suppression. Our results show the feasibility of using computational models to identify key target combinations and predict complex cellular responses to a mixture of external cues.
An extracellular compartment with 34 times the volume of the cell was added and the association rate as well as the dissociation constants for Insulin and EGF binding were altered (kon'=34*kon, KD'=KD/34). This was done to allow using the concentrations for those species given in the article and retaining the same dynamics and Ligand depletion as in the matlab file the SBML file was exported from.
SBML model exported from PottersWheel on 2008-10-14 16:26:44.